MNXR144464: succinate:menaquinone oxidoreductase

Reaction: succinate + menaquinone-2 = Menaquinol + fumarate
Mass and charge balanced.
EC numbers: 1.3.5.1 (succinate dehydrogenase); 1.3.5.4 (Transferred entry: 1.3.5.1)

The same reaction in each source database:
- SABIO-RK 7838: Succinate + Menaquinone = Fumarate + Menaquinol
- ModelSEED rxn16332 (succinate:menaquinone oxidoreductase; R09490): Succinate + mql7 = Fumarate + Menaquinol
